Target: MAP3K13
Organism: Homo sapiens
Identifier: O43283
Protein name: Mitogen-activated protein kinase kinase kinase 13

Regulation collected from pathway and interaction resources:
IKBKB (Inhibitor of nuclear factor kappa-B kinase subunit beta) acts on MAP3K13 [HPRD, InnateDB, PhosphoPoint; PMID 12492477]
Signalling regulators without a cited paper, each activates MAP3K13: AKT1, CDC42, KDR, VEGFA [Wang]
Signalling regulators without a cited paper, each inhibits MAP3K13: SLCO6A1 [Wang]
AR (Androgen receptor) regulates transcription of MAP3K13 [HTRIdb; PMID 20610535]
FOXP3 (Forkhead box protein P3) regulates transcription of MAP3K13 [HTRIdb; PMID 20554955]
hsa-miR-204-3p targets the mRNA of MAP3K13 [miRTarBase; PMID 31957920]

Intercellular roles and location: intracellular, receptor
SignaLink pathways: Receptor tyrosine kinase